Phytoene biosynthesis in Fusarium fujikuroi (Bakanae and foot rot disease fungus) (Gibberella fujikuroi)

Class: Carotenoid biosynthesis

Sub-pathway: all-trans-phytoene from geranylgeranyl diphosphate
Step 1 of 1: Bifunctional lycopene cyclase/phytoene synthase, gene carRA, UniProt Q8X0Z1, EC 5.5.1.19, 2.5.1.32
  all-trans-lycopene = gamma-carotene [RHEA:32219] PMID:12172798
  gamma-carotene = all-trans-beta-carotene [RHEA:32239] PMID:12172798
  2 (2E,6E,10E)-geranylgeranyl diphosphate => 15-cis-phytoene + 2 diphosphate [RHEA:34475] PMID:12172798
  2 (2E,6E,10E)-geranylgeranyl diphosphate => (1R,2R,3R)-prephytoene diphosphate + diphosphate [RHEA:22296] PMID:12172798
  (1R,2R,3R)-prephytoene diphosphate => 15-cis-phytoene + diphosphate [RHEA:34479] PMID:12172798
  Location: Membrane; Multi-pass membrane protein
  Evidence for the pathway: experimental (PMID:12172798)
